Reaction: a C52-alpha-meroacyl-[acp] (MNXM11011) + 2 S-adenosyl-L-homocysteine (MNXM1102167) + 2 H(+) (MNXM1) = O-[S-(19Z,31Z-pentacontadienoylpantetheine)-4'-phosphoryl]-L-serine residue (MNXM11038) + 2 S-adenosyl-L-methionine (MNXM1363767)
Mass and charge balanced.
Compounds:
- a C52-alpha-meroacyl-[acp] (MNXM11011; metacycM:cis-cis-19-31-dicyclopropyl-C52-ACPs), C66H123N3O9PS*2, charge -1, SMILES [*]N[C@@H](COP(=O)([O-])OCC(C)(C)[C@@H](O)C(=O)NCCC(=O)NCCSC(=O)CCCCCCCCCCCCCCCCCC1CC1CCCCCCCCCCC1CC1CCCCCCCCCCCCCCCCCC)C([*])=O
- S-adenosyl-L-homocysteine (MNXM1102167; chebi:57856), C14H20N6O5S, charge 0, SMILES NC1=NC=NC2=C1N=CN2[C@@H]1O[C@H](CSCC[C@H]([NH3+])C(=O)[O-])[C@@H](O)[C@H]1O
- H(+) (MNXM1; mnx:PROTON), H, charge 1, SMILES [H+]
- O-[S-(19Z,31Z-pentacontadienoylpantetheine)-4'-phosphoryl]-L-serine residue (MNXM11038; chebi:87915), C64H119N3O9PS*2, charge -1, SMILES [*]N[C@@H](COP(=O)([O-])OCC(C)(C)[C@@H](O)C(=O)NCCC(=O)NCCSC(=O)CCCCCCCCCCCCCCCCC/C=C\CCCCCCCCCC/C=C\CCCCCCCCCCCCCCCCCC)C([*])=O
- S-adenosyl-L-methionine (MNXM1363767; chebi:59789), C15H23N6O5S, charge 1, SMILES C[S+](CC[C@H]([NH3+])C(=O)[O-])C[C@H]1O[C@@H](N2C=NC3=C2N=CN=C3N)[C@H](O)[C@@H]1O

The same reaction in each source database:
- MetaCyc: 2 S-adenosyl-L-methionine + a cis,cis-delta19,31-C50:2-[acp] => a C52-alpha-meroacyl-[acp] + 2 S-adenosyl-L-homocysteine + 2 H+
- ModelSEED: 2 S-Adenosyl-L-methionine + a cis,cis-delta19,31-C50:2-[acp] = 2 S-Adenosyl-homocysteine + 2 H+ + a C52-alpha-meroacyl-[acp]

Names: cis,cis-Delta19,31-C50:2-[acp] reductase; cis,cis-delta19,31-C50:2-[acp] reductase; cyclopropane-fatty-acyl-phospholipid synthase
EC numbers: 2.1.1.79 (cyclopropane-fatty-acyl-phospholipid synthase)
Source identifiers: MetaCyc RXN1G-45, ModelSEED rxn44079
MetaNetX MNXR123575
